lenabasum
Type: synthetic organic

Targets:
1. CB1 receptor [CNR1] (agonist, non-selective; pKi 7.5; human; PMID 23865723, 9379442)
2. CB2 receptor [CNR2] (agonist, non-selective; pKi 6.8; human; PMID 23865723, 9379442)